phenylpropanoids methylation (ice plant)

10 reactions in ModelSEED biochemistry, ordered through shared intermediates.

1. S-Adenosyl-L-methionine:caffeoyl-CoA 3-O-methyltransferase (rxn01426): S-Adenosyl-L-methionine + Caffeoyl-CoA <=> S-Adenosyl-homocysteine + H+ + Feruloyl-CoA. EC 2.1.1.104
2. S-Adenosyl-L-methionine:3,4-dihydroxy-trans-cinnamate 3-O-methyltransferase (rxn02414): S-Adenosyl-L-methionine + Caffeate <=> S-Adenosyl-homocysteine + H+ + Ferulate. EC 2.1.1.68
3. S-Adenosyl-L-methionine:3,3',4',5,7,8-hexahydroxyflavone 8-O-methyltransferase (rxn03049): S-Adenosyl-L-methionine + 3,3',4',5,7,8-Hexahydroxyflavone <=> S-Adenosyl-homocysteine + 2 H+ + 3,3',4',5,7-Pentahydroxy-8-methoxyflavone. EC 2.1.1.88
4. unnamed reaction (rxn45819): S-Adenosyl-L-methionine + 3,3',4',5,7-Pentahydroxy-8-methoxyflavone <=> S-Adenosyl-homocysteine + H+ + 4',5,7-trihydroxy-3',8-dimethoxyflavonol
5. S-adenosyl-L-methionine:myricetin O-methyltransferase (rxn04630): S-Adenosyl-L-methionine + Myricetin <=> S-Adenosyl-homocysteine + Laricitrin. EC 2.1.1.149, 2.1.1.267
6. S-adenosyl-L-methionine:myricetin O-methyltransferase (rxn04631): S-Adenosyl-L-methionine + Laricitrin <=> S-Adenosyl-homocysteine + H+ + Syringetin. EC 2.1.1.149
7. RXN-8262.c (rxn24726): S-Adenosyl-L-methionine + Quercetin <=> S-Adenosyl-homocysteine + 2 H+ + Isorhamnetin. EC 2.1.1.-
8. unnamed reaction (rxn44128): S-Adenosyl-L-methionine + Quercetagetin <=> S-Adenosyl-homocysteine + H+ + Patuletin
9. unnamed reaction (rxn44561): S-Adenosyl-L-methionine + Patuletin <=> S-Adenosyl-homocysteine + H+ + 3,4',5,7-tetrahydroxy-3',6-dimethoxyflavone
10. caffeoylglucose 3-methyltransferase (rxn47918): S-Adenosyl-L-methionine + 1-Caffeoyl-beta-D-glucose <=> S-Adenosyl-homocysteine + H+ + 1-Feruloyl-D-glucose

Classes: Metabolic Clusters; Phenylpropanoid Derivative Biosynthesis; Secondary Metabolite Biosynthesis